Direct and indirect targets of carboxyatractyloside, including overlooked toxicity toward nucleoside diphosphate kinase (NDPK) and mitochondrial H+ leak
Direct and indirect targets of carboxyatractyloside, including overlooked toxicity toward nucleoside diphosphate kinase (NDPK) and mitochondrial H+ leak. Andrzej M. Woyda-Ploszczyca. Pharm Biol. 2023;61(1):372-390. PMC9946330, F4

The extended effect of carboxyatractyloside (CATR) on mitochondria. (a) In the absence of CATR, the ADP/ATP carrier (AAC) is primarily employed as an antiporter of nucleotide metabolites, although free fatty acids (FFAs), which are prospective activators of H+ leak via AAC and uncoupling protein (UCP), are present in the inner mitochondrial membrane (IMM). Efficient active mitochondrial nucleoside diphosphate kinase (NDPK) continuously generates ADP and GTP using ATP and GDP as substrates via the 'ping-pong' mechanism. The ADP pool induces oxidative phosphorylation (OXPHOS), which translates into a low H+ gradient, originally generated by the respiratory chain (RC), due to the effect of its consumption by FOF1-ATP synthase (FOF1). Although the access of UCP to GDP is limited, this transporter is quite strongly inhibited. First, a physiological need for mild uncoupling does not exist under OXPHOS conditions. Second, the NDPK-mediated transphosphorylation of GDP produces GTP, i.e., the weaker negative regulator of UCP is substituted with the stronger inhibitor in the intermembrane space of the mitochondria toward which UCP exposes the PN-binding site. The indirect exclusion of UCP activity by NDPK, residing in the intermembrane space, does not cause net energy losses in cells. Specifically, NDPK consumes ATP but delivers precious GTP and additionally rescues the H+ gradient from dissipation via UCP. AAC-perpetrated mitochondrial H+ conductance is not shown for clarity and due to its minor physiological significance during OXPHOS. In mammals and possibly many other organisms, NDPK is bound electrostatically to cytosolic-facing and matrix-facing leaflets of the IMM, but for simplicity, the schematic transphosphorylation reaction is shown only in the intermembrane space and outside of the IMM. The phosphoenzyme intermediate of NDPK is also omitted. (b) CATR intoxication. When ADP does not enter the mitochondrial matrix because CATR binds to AAC, the electrochemical H+ gradient is much higher than that in the model shown in (a). This outcome is due to the almost complete but indirect inhibition of FOF1-ATP synthase by CATR. This situation creates perfect conditions to initiate uncoupling, which is facilitated and driven by a high H+ gradient. UCP is not necessarily strongly inhibited; although the GDP concentration probably increases, this nucleotide apparently shows lower specificity for UCP, and GTP (considered the physiologically relevant inhibitor of UCP) deficiency occurs. GTP is not formed abundantly because NDPK, such as FOF1-ATP synthase, is indirectly quenched by CATR, which limits the access of the kinase to ATP. Moreover, the overreduction of RC favors increased reactive oxygen species (ROS) production and subsequent lipid peroxidation, which is depicted as a 'spiral'. In turn, the reactive aldehyde 4-hydroxy-2-nonenal (HNE), one of the most abundant secondary lipid peroxidation end products, becomes an activator of AAC/UCP-dependent H+ leak, which may be partially reversed by CATR. Potential AAC-UCP heterodimers may feasibly be restrained by CATR, which excludes the full contribution of each carrier protein component to H+ conductance. The blockade of AAC-UCP heterodimers by CATR additionally exacerbates the metabolic crisis as it eliminates the prominent element of first-line antioxidant defenses. Some rescue may be achieved by UCP that is not complexed with AAC, which might be involved in the HNE-stimulated pathway of H+ leak. Thus, mainly/only AAC-free UCP counteracts CATR-induced oxidative stress by catalyzing a low degree of uncoupling. However, UCP-driven 'futile' H+ passage across the IMM may postpone/minimize the adverse symptoms of CATR poisoning. Importantly, the scale of beneficial antioxidative H+ leak depends on the relative concentrations of effectors implicated in the promotion and inhibition of AAC/UCP-dependent uncoupling. Finally, the substantial ATR/CATR-dependent attenuation of ATP regeneration via OXPHOS during acute intoxication negatively and irreversibly affects organ structures that are highly sensitive to these glycosides, such as the kidney and liver, often leading to the death of humans and animals. The direction of H+ movement against or down the electrochemical gradient is indicated by the colored arrowhead placed above or below a particular protein component of the IMM, and violet arrowhead represents RC activity (a and b), brown represents UCP activity (b), and green represents FOF1-ATP synthase activity (a). The red 'X' (b) indicates indirect inhibition elicited by CATR, and the dashed black ellipse (b), symbolizing the tricarboxylic acid (TCA) cycle, corresponds to the slowing of its rate. I, III and IV: three H+-pumping complexes of RC. Pi: inorganic phosphate. The figure was created by the author with CorelDRAW.

Text mining of the figure suggests these Homo sapiens genes: MTG1, SLC25A15, ATP8A2, WDTC1, UCP1, ELANE
